Pathway figure: ZEB1-Mediated Transcriptional Upregulation of circWWC3 Promotes Breast Cancer Progression through Activating Ras Signaling Pathway
Paper: ZEB1-Mediated Transcriptional Upregulation of circWWC3 Promotes Breast Cancer Progression through Activating Ras Signaling Pathway. Lingjiao Meng, et al. Mol Ther Nucleic Acids. 2020 Dec 4;22:124-137. PMC7490471, GA1
Candidate Homo sapiens genes, from OCR of the figure and alias matching: EGF, GRB2, MAPK1, ZEB1, WWC3, EGFR
Candidate Mus musculus genes, from OCR of the figure and alias matching: Egf, ras, Grb2, Mapk1, Zeb1, Egfr

Caption: Figure.
